pyruvate fermentation to (R)-acetoin II (MetaCyc pathway)

2 reactions in ModelSEED biochemistry, ordered through shared intermediates.

1. 2 Pyruvate + H+ => CO2 + (S)-2-Acetolactate
  pyruvate:pyruvate acetaldehydetransferase (decarboxylating), rxn15021; EC 2.2.1.6, 4.1.3.18
2. H+ + (S)-2-Acetolactate => CO2 + (R)-Acetoin
  (S)-2-Hydroxy-2-methyl-3-oxobutanoate carboxy-lyase, rxn15383; EC 4.1.1.5; dG'0 -1.7 +/- 1.1 kcal/mol (Group contribution)

Classes: Pyruvate Fermentation to Acetoin; Butanediol Biosynthesis; Fermentation of Pyruvate; Fermentation to Alcohols; ; Generation of Precursor Metabolite and Energy

Contained in: superpathway of (R,R)-butanediol biosynthesis; superpathway of 2,3-butanediol biosynthesis